CSA-DDB1-CUL4A  (CSA-DDB1-CUL4A)
Signalling relations curated in SPIKE. Organism: Homo sapiens.
Involved in TCR

- Complex with members: ERCC8, DDB1, CUL4A
- Downstream: CSA-DDB1-CUL4A  inhibits (-) ERCC6 by ubiquitination [Auclair 2009, PMID 19440044]